Pathway: protoheme biosynthesis
Organism: Salmonella gallinarum (strain 287/91 / NCTC 13346)

Class: Porphyrin-containing compound metabolism

Sub-pathway: protoheme from protoporphyrin-IX
Step 1 of 1: Ferrochelatase, gene hemH (SG0500), UniProt B5R613, EC 4.98.1.1
  heme b + 2 H(+) = protoporphyrin IX + Fe(2+) [RHEA:22584]
  Location: Cytoplasm
  Function: Catalyzes the ferrous insertion into protoporphyrin IX.
  Evidence for the pathway: by sequence model
